# AZ3451
Type: synthetic organic

Targets:
1. PAR2 [F2RL1] (allosteric modulator, negative, selective; pKd 7.9; human; PMID 28445455)
2. PAR2 [F2RL1] (allosteric modulator, negative, selective; pIC50 8.3; human; PMID 28445455)
3. PAR2 [F2RL1] (allosteric modulator, negative; pIC50 7.6; human; PMID 28445455)